GMP biosynthesis in Haemophilus influenzae (strain ATCC 51907 / DSM 11121 / KW20 / Rd)

Class: Purine metabolism

Sub-pathway: GMP from XMP (L-Gln route)
Step 1 of 1: GMP synthase [glutamine-hydrolyzing], gene guaA (HI_0222), UniProt P44335, EC 6.3.5.2
  XMP + L-glutamine + ATP + H2O = GMP + L-glutamate + AMP + diphosphate + 2 H(+) [RHEA:11680]
